Hnrnpm: innate immunity interactions
Curated in InnateDB. Organism: Mus musculus.

- Eed physically associates with Hnrnpm (physical association). coimmunoprecipitation, stem cell, embryo, PMID 24457600